justicidin B biosynthesis

Source: MetaCyc pathway diagram

Processes:
1. hydrogen peroxide + 2 coniferyl alcohol => 2 coniferyl alcohol radical + 2 H2O
2. 2 coniferyl alcohol radical => (+)-pinoresinol
   catalysed by: (+)-pinoresinol-forming dirigent protein psd-Fi1 (needs or is activated by ammonium persulfate, FMN); (+)-pinoresinol-forming dirigent protein psd-Fi2
3. (+)-pinoresinol + NADPH + H+ => NADP+ + (+)-lariciresinol
   catalysed by: (+)-pinoresinol/(+)-lariciresinol reductase
4. NADPH + (+)-lariciresinol + H+ => NADP+ + (-)-secoisolariciresinol
   catalysed by: (+)-pinoresinol/(+)-lariciresinol reductase
5. NAD+ + (-)-secoisolariciresinol => H+ + (3R,4R)-3,4-bis(4-hydroxy-3-methoxybenzyl)tetrahydro-2-furanol + NADH
   catalysed by: (-)-secoisolariciresinol dehydrogenase
6. NAD+ + (3R,4R)-3,4-bis(4-hydroxy-3-methoxybenzyl)tetrahydro-2-furanol => H+ + NADH + (-)-matairesinol
   catalysed by: (-)-secoisolariciresinol dehydrogenase
7. (-)-matairesinol => 7(8),7'(8')-tetrahydrojusticidin B
8. 7(8),7'(8')-tetrahydrojusticidin B + NAD+ => collinusin + NADH + H+
9. NAD+ + collinusin => H+ + NADH + justicidin B
10. O2 + 4 coniferyl alcohol => 4 coniferyl alcohol radical + 2 H2O

Identifier: PWY-6824
